MNXR184479: FAD-dependent urate hydroxylase

Reaction: NADH + urate + O2 = NAD(+) + H2O
Not balanced or not checked.
EC numbers: 1.14.13.113 (FAD-dependent urate hydroxylase)

The same reaction in each source database:
- ModelSEED rxn42197: NADH + O2 + H+ + Urate = H2O + NAD
